Pathway figure: DNA Damage and Activation of cGAS/STING Pathway Induce Tumor Microenvironment Remodeling
Paper: DNA Damage and Activation of cGAS/STING Pathway Induce Tumor Microenvironment Remodeling. Rong Shen, et al. Front Cell Dev Biol. 2021;9:828657. PMC8900217, F2
Candidate Homo sapiens genes, from OCR of the figure and alias matching: CGAS, CCL22, APC

Caption: Remodeling of TME induced by DNA damage. DNA damage of tumor cells leads to dsDNA, thus activating the cGAS/STING signaling pathway and promotes IFN generation in several kinds of cells. The APC activation can be induced through endocytosis of tumor-derived dsDNA, cGAMP, or extracellular vesicle. Then, APCs initiate CD8+ T cells, NK cells, and macrophages to enhance the immune response in TME. The Treg cell activation induced by tumor cells performs immune suppression to T-cell proliferation and functions through anti-inflammatory factors. The tumor cells also induce IDO1 expression to enhance amino acid metabolism, thus suppressing T-cell function. STING activation promotes normalization of tumor vasculature and increases migration of T cells across endothelial barrier and enhances antitumor immunity. In addition, cGAS/STING pathway activation in fibroblasts affects the differentiation of fibroblasts to CAFs.
